NDUFA8 (NADH dehydrogenase (ubiquinone) 1 alpha subcomplex, 8, 19kDa)
Signalling relations curated in SPIKE. Organism: Homo sapiens.

- Member of: HP subcomplex (complex)